SNORA92 (Homo sapiens): relations recorded in Comparative Toxicogenomics Database

SNORA92 is affected by aflatoxin B1 [PMID 30157460].